# FAM177A1
Organism: Homo sapiens
Identifier: Q8N128
Protein name: Protein FAM177A1

Regulation collected from pathway and interaction resources:
1. AR (Androgen receptor) regulates transcription of FAM177A1 [HTRIdb; PMID 20610535]

Intercellular roles and location: intracellular, secreted